Increased, Cellular proliferation / hyperplasia of acinar cells leads to Increased, Pancreatic acinar tumors
Key event relationship 1099, AOP-Wiki
Upstream event: Increased, Cellular proliferation / hyperplasia of acinar cells
Downstream event: Increased, Pancreatic acinar tumors

Part of:
- PPARalpha activation leading to pancreatic acinar tumors in the rat and mouse (AOP 166)